EC 1.4.1.15: lysine dehydrogenase

Class: Oxidoreductases (EC 1.-.-.-) > Acting on the CH-NH2 group of donors (EC 1.4.-.-) > With NAD(+) or NADP(+) as acceptor (EC 1.4.1.-)
Reaction catalysed:
- L-lysine + NAD(+) = Delta(1)-piperideine-2-carboxylate + NH4(+) + NADH + H(+)
Rhea reactions: L-lysine + NAD(+) = Delta(1)-piperideine-2-carboxylate + NH4(+) + NADH + H(+) (RHEA:18505)
